# Protein tyrosine phosphatase type IVA 2 (gene PTP4A2, UniProt Q12974, HMDBP08959, locus 1p35); also called HU-PP-1, OV-1, PRL-2, PTP(CAAXII), Protein-tyrosine phosphatase 4a2, Protein-tyrosine phosphatase of regenerating liver 2

Organism: Homo sapiens
EC: 3.1.3.48
Location: Cell membrane; Cytoplasm; Early endosome
General function: Involved in phosphatase activity
Specific function: Protein tyrosine phosphatase which stimulates progression from G1 into S phase during mitosis. Promotes tumors. Inhibits geranylgeranyl transferase type II activity by blocking the association between RABGGTA and RABGGTB.
Domains: Y_phosphatase (PF00102)

## Reactions
Protein tyrosine phosphate + Water = protein tyrosine + Phosphate (experimental data)

## Associated metabolites
Phosphate; Sodium; Water

## Gene Ontology
Biological process: peptidyl-tyrosine dephosphorylation
Cellular component: plasma membrane; cytoplasm; early endosome
Function: catalytic activity; hydrolase activity, acting on ester bonds; phosphoprotein phosphatase activity; protein tyrosine phosphatase activity; phosphatase activity; phosphoric ester hydrolase activity; hydrolase activity
Molecular function: prenylated protein tyrosine phosphatase activity; protein tyrosine phosphatase activity
Process: dephosphorylation; metabolic process; cellular metabolic process; phosphorus metabolic process; phosphate metabolic process; protein amino acid dephosphorylation

## References
PMID 14702039, PMID 15489334, PMID 16710414, PMID 8529999, PMID 12235145, PMID 12516958, PMID 9018080, PMID 10940933, PMID 14643450, PMID 8661118, PMID 7490091, PMID 11447212, PMID 11734337